Shikimate pathway, phosphoenolpyruvate + erythrose-4P => chorismate
KEGG module M00022
Class: Pathway modules > Amino acid metabolism > Aromatic amino acid metabolism

Reaction steps
Step 1: Phosphoenolpyruvate + D-Erythrose 4-phosphate => 2-Dehydro-3-deoxy-D-arabino-heptonate 7-phosphate. Phosphoenolpyruvate + D-Erythrose 4-phosphate + H2O <=> 2-Dehydro-3-deoxy-D-arabino-heptonate 7-phosphate + Orthophosphate (R01826, EC 2.5.1.54); catalysed by 3-deoxy-7-phosphoheptulonate synthase (aroF, aroG, K01626), 3-deoxy-7-phosphoheptulonate synthase (AROA2, aroA, K03856), 3-deoxy-7-phosphoheptulonate synthase / chorismate mutase (aroG, aroA, K13853). Genes: budding yeast ARO4, ARO3; Arabidopsis AT1G22410, DHS2, DHS1; E. coli aroG, aroH, aroF.
Step 2: 2-Dehydro-3-deoxy-D-arabino-heptonate 7-phosphate => 3-Dehydroquinate. 2-Dehydro-3-deoxy-D-arabino-heptonate 7-phosphate <=> 3-Dehydroquinate + Orthophosphate (R03083, EC 4.2.3.4); catalysed by 3-dehydroquinate synthase (aroB, K01735), shikimate kinase / 3-dehydroquinate synthase (aroKB, K13829), pentafunctional AROM polypeptide (ARO1, K13830). Genes: budding yeast ARO1; Arabidopsis AT5G66120; E. coli aroB.
Step 3: 3-Dehydroquinate => 3-Dehydroshikimate. 3-Dehydroquinate <=> 3-Dehydroshikimate + H2O (R03084, EC 4.2.1.10); catalysed by 3-dehydroquinate dehydratase I (aroD, K03785), 3-dehydroquinate dehydratase II (aroQ, qutE, K03786), pentafunctional AROM polypeptide (ARO1, K13830), 3-dehydroquinate dehydratase / shikimate dehydrogenase (aroDE, DHQ-SDH, K13832). Genes: budding yeast ARO1; Arabidopsis MEE32; E. coli aroD.
Step 4: 3-Dehydroshikimate => Shikimate. Shikimate + NADP+ <=> 3-Dehydroshikimate + NADPH + H+ (R02413, EC 1.1.1.25, 1.1.1.282); catalysed by shikimate dehydrogenase (aroE, K00014), pentafunctional AROM polypeptide (ARO1, K13830), 3-dehydroquinate dehydratase / shikimate dehydrogenase (aroDE, DHQ-SDH, K13832). Genes: budding yeast ARO1; Arabidopsis MEE32; E. coli aroE.
Step 5: Shikimate => Shikimate 3-phosphate. ATP + Shikimate <=> ADP + Shikimate 3-phosphate (R02412, EC 2.7.1.71); catalysed by shikimate kinase (aroK, aroL, K00891), shikimate kinase / 3-dehydroquinate synthase (aroKB, K13829), pentafunctional AROM polypeptide (ARO1, K13830). Genes: budding yeast ARO1; Arabidopsis SK1, SK2; E. coli aroL, aroK.
Step 6: Shikimate 3-phosphate => 5-O-(1-Carboxyvinyl)-3-phosphoshikimate. Phosphoenolpyruvate + Shikimate 3-phosphate <=> Orthophosphate + 5-O-(1-Carboxyvinyl)-3-phosphoshikimate (R03460, EC 2.5.1.19); catalysed by 3-phosphoshikimate 1-carboxyvinyltransferase (aroA, K00800), pentafunctional AROM polypeptide (ARO1, K13830), cyclohexadieny/prephenate dehydrogenase / 3-phosphoshikimate 1-carboxyvinyltransferase (K24018). Genes: budding yeast ARO1; Arabidopsis AT1G48860, AT2G45300; E. coli aroA.
Step 7: 5-O-(1-Carboxyvinyl)-3-phosphoshikimate => Chorismate. 5-O-(1-Carboxyvinyl)-3-phosphoshikimate <=> Chorismate + Orthophosphate (R01714, EC 4.2.3.5); catalysed by chorismate synthase (aroC, K01736). Genes: budding yeast ARO2; Arabidopsis EMB1144; E. coli aroC.

Required orthologs, block by block
Step 1: 3-deoxy-7-phosphoheptulonate synthase (aroF, aroG, K01626) or 3-deoxy-7-phosphoheptulonate synthase (AROA2, aroA, K03856) or 3-deoxy-7-phosphoheptulonate synthase / chorismate mutase (aroG, aroA, K13853)
Step 2: [[3-dehydroquinate synthase (aroB, K01735) or shikimate kinase / 3-dehydroquinate synthase (aroKB, K13829)], then [[3-dehydroquinate dehydratase I (aroD, K03785) or 3-dehydroquinate dehydratase II (aroQ, qutE, K03786)], then [shikimate dehydrogenase (aroE, K00014) or 3-dehydroquinate dehydratase / shikimate dehydrogenase (aroDE, DHQ-SDH, K13832)]]] or pentafunctional AROM polypeptide (ARO1, K13830)
Step 3: [shikimate kinase (aroK, aroL, K00891) or shikimate kinase / 3-dehydroquinate synthase (aroKB, K13829)], then [[3-phosphoshikimate 1-carboxyvinyltransferase (aroA, K00800) or cyclohexadieny/prephenate dehydrogenase / 3-phosphoshikimate 1-carboxyvinyltransferase (K24018)] or pentafunctional AROM polypeptide (ARO1, K13830)]
Step 4: chorismate synthase (aroC, K01736)

Logical definition
(K01626,K03856,K13853) (((K01735,K13829) ((K03785,K03786) K00014,K13832)),K13830) ((K00891,K13829) (K00800,K24018),K13830) K01736

Organisms with the complete set
* 5655 genomes: Bacteria 5279, Fungi 187, Plants 164, Archaea 14, Protists 11
* Including Saccharomyces cerevisiae (budding yeast), Arabidopsis thaliana (thale cress), Escherichia coli K-12 MG1655, Bacillus subtilis subsp. subtilis 168

Pathways
* Phenylalanine, tyrosine and tryptophan biosynthesis (map00400)
* Metabolic pathways (map01100)
* Biosynthesis of secondary metabolites (map01110)
* Biosynthesis of amino acids (map01230)
